Caption: GlpX (rv1099c) encodes the only known FBPase in the Mtb genome and controls the rate-limiting step of gluconeogenesis. Other enzymes of the gluconeogenesis pathway are encoded by pckA (phosphoenolpyruvate carboxykinase), eno (enolase), gpm1 (phosphoglycerate mutase), pgk (phosphoglycerate kinase), gap (glyceraldehyde 3-phosphate dehydrogenase), tpi (triose phosphate isomerase), fba (fructose bisphosphate aldolase) and pgi (glucose 6-phosphate isomerase). Also shown are ppgK (polyphosphate glucokinase), glkA (glucokinase) and pfkA and pfkB (phosphofructokinases), which encode glycolysis-specific enzymes. 1,3BPG, 1,3-bisphosphoglycerate; 2PG, 2-phosphoglycerate; 3PG, 3-phosphoglycerate; DHAP, dihydroxyacetone phosphate; F6P, fructose 6-phosphate; FBP, fructose 1,6-bisphosphate; G3P, glyceraldehyde 3-phosphate; G6P, glucose 6-phosphate; OAA, oxaloacetate; PEP, phosphoenolpyruvate; PYR, pyruvate.
Paper: Two enzymes with redundant fructose bisphosphatase activity sustain gluconeogenesis and virulence in Mycobacterium tuberculosis. Uday Ganapathy, et al. Nat Commun. 2015;6:7912. PMC4535450, F1
Pathway figure: Two enzymes with redundant fructose bisphosphatase activity sustain gluconeogenesis and virulence in Mycobacterium tuberculosis
